Caption: Alpha-synuclein and microglial Nox2 activation. The activation of microglia by alpha-synuclein can implicate several cell-surface receptors, such as P2X7, TLR2/4, and CR3, and subsequent activation of several kinases, such as PKC, Akt, MAPKs, PAK, and ERK1/2. This in turn could promote the phosphorylation and translocation of p47phox and subsequent Nox2 activation. Released oxygen species appear to promote microglia chemoattraction, activation, and OS. Neuronal damage leads to the release of alpha-synuclein and the TLR-agonist high mobility group box protein 1 (HMGB1).
Paper: Pharmacological Modulation of Nrf2/HO-1 Signaling Pathway as a Therapeutic Target of Parkinson’s Disease. Yumin Wang, et al. Front Pharmacol. 2021;12:757161. PMC8650509, F5
Pathway figure: Pharmacological Modulation of Nrf2/HO-1 Signaling Pathway as a Therapeutic Target of Parkinson’s Disease
